MIBiG BGC0002411: cyanochelin A

Organism: Rivularia sp. PCC 7116 (NCBI taxon 373994)
Biosynthetic class: NRPS, Type I; PKS
Locus: CP003549.1, positions 7774831-7819129
Annotation: completeness unknown, quality questionable.

Compounds
cyanochelin A: C35H52N6O14, 780.3542 Da; class Linear polyketide, Linear; SMILES CCCCCCCCCCCC1=C(C2=NC(C(=O)NCC(=O)NCC(=O)NC(C(=O)NCC(=O)NC(CO)C(O)C(=O)O)C(O)C(=O)O)CO2)C(O)=CC=C1; bioactivity: siderophore; structure evidence: NMR [PMID 34132591]; database ids npatlas:NPA033309, cyanometdb:CyanoMetDB_2196

Genes, in cluster order
Riv7116_6163 (AFY58517.1; 244 aa, - strand): putative thioesterase involved in non-ribosomal peptide biosynthesis. predicted role: biosynthetic, additional; domain order Thioesterase
Riv7116_6164 (AFY58518.1; 424 aa, - strand): putative oxidoreductase, aryl-alcohol dehydrogenase like protein. predicted role: biosynthetic, additional
Riv7116_6165 (AFY58519.1; 1921 aa, - strand): amino acid adenylation enzyme/thioester reductase family protein,thioester reductase-like protein. predicted role: biosynthetic; domain order Condensation_LCL - AMP-binding - PCP - Epimerization - TIGR01720 - TD
Riv7116_6166 (AFY58520.1; 340 aa, - strand): putative taurine catabolism dioxygenase. predicted role: biosynthetic; domain order TauD
Riv7116_6167 (AFY58521.1; 1541 aa, - strand): amino acid adenylation enzyme/thioester reductase family protein. predicted role: biosynthetic; domain order NRPS-COM_Nterm - Condensation_DCL - AMP-binding - PCP - Condensation_DCL
Riv7116_6168 (AFY58522.1; 1522 aa, - strand): non-ribosomal peptide synthase/amino acid adenylation enzyme. predicted role: biosynthetic; domain order Condensation_LCL - AMP-binding - PCP - Epimerization - TIGR01720 - NRPS-COM_Cterm
Riv7116_6169 (AFY58523.1; 4025 aa, - strand): amino acid adenylation enzyme/thioester reductase family protein. predicted role: biosynthetic; domain order Heterocyclization - AMP-binding - PCP - Condensation_LCL - AMP-binding - PCP - Condensation_LCL - AMP-binding - PCP - Condensation_LCL - TauD
Riv7116_6170 (AFY58524.1; 1259 aa, - strand): beta-ketoacyl synthase family protein,acyltransferase family protein,phosphopantetheine-containing protein. predicted role: biosynthetic; domain order PKS_KS(Hybrid-KS) - PKS_AT - PKS_DH2 - PKS_PP
Riv7116_6171 (AFY58525.1; 1578 aa, - strand): polyketide synthase family protein. predicted role: biosynthetic; domain order PKS_KS(Hybrid-KS) - PKS_AT - PKS_KR - ACP
Riv7116_6172 (AFY58526.1; 1064 aa, - strand): polyketide synthase family protein. predicted role: biosynthetic; domain order PKS_KS(Hybrid-KS) - PKS_AT - PKS_PP
Riv7116_6173 (AFY58527.1; 733 aa, - strand): acyl-CoA synthetase (AMP-forming)/AMP-acid ligase II. predicted role: biosynthetic; domain order CAL_domain - ACP

References: PMID 34132591, doi:10.1128/aem.03128-20